EC 1.1.1.119: glucose 1-dehydrogenase (NADP(+))

Class: Oxidoreductases (EC 1.-.-.-) > Acting on the CH-OH group of donors (EC 1.1.-.-) > With NAD(+) or NADP(+) as acceptor (EC 1.1.1.-)
Reaction catalysed:
- D-glucose + NADP(+) = D-glucono-1,5-lactone + NADPH + H(+)
Rhea reactions: D-glucose + NADP(+) = D-glucono-1,5-lactone + NADPH + H(+) (RHEA:14405)
Comments:
- Also oxidizes D-mannose, 2-deoxy-D-glucose and 2-amino-2-deoxy-D-mannose.

Swiss-Prot proteins (13 in 13 organisms):
- Bos taurus (Bovine): DHDH (Q148L6)
- Canis lupus familiaris (Dog) (Canis familiaris): DHDH (Q9TV68)
- Danio rerio (Zebrafish) (Brachydanio rerio): dhdh (Q642M9)
- Gluconobacter oxydans (strain 621H) (Gluconobacter suboxydans): GOX2015 (Q5FPE5)
- Homo sapiens (Human): DHDH (Q9UQ10)
- Macaca fascicularis (Crab-eating macaque) (Cynomolgus monkey): DHDH (Q9TQS6)
- Macaca fuscata fuscata (Japanese macaque): DHDH (Q7JK39)
- Mus musculus (Mouse): Dhdh (Q9DBB8)
- Oryctolagus cuniculus (Rabbit): DHDH (Q9TV70)
- Pongo abelii (Sumatran orangutan) (Pongo pygmaeus abelii): DHDH (Q5R5J5)
- Sus scrofa (Pig): DHDH (Q9TV69)
- Xenopus laevis (African clawed frog): dhdh (Q6DKE0)
- Xenopus tropicalis (Western clawed frog) (Silurana tropicalis): dhdh (Q6DF30)
